Osmolyte metabolic pathways reconstructed based on the de novo assembly and annotation of D
Transcriptome sequencing and annotation of the halophytic microalga Dunaliella salina   . Ling Hong, et al. J Zhejiang Univ Sci B. 2017 Oct;18(10):833-844. PMC5633768, Fig. 3

Osmolyte metabolic pathways reconstructed based on the de novo assembly and annotation of D. salina transcriptome(a) Reconstruction of the glycerol metabolic pathway. Enzymes identified and unidentified are shown in the solid and dashed boxes, respectively, and include: DAK (EC: 1.7.1.29), dihydroxyacetone kinase; DHR (EC: 1.1.1.156), dihydroxyacetone reductase; GPD1 (EC: 1.1.1.8), nicotinamide adenine dinucleotide (NAD+)-dependent glycerol-3-phosphate dehydrogenase 1; GK (EC: 2.1.1.30), glycerol kinase; GPPase 1 (EC: 3.1.3.21), glycerol-3-phosphate phosphatase 1. (b) Reconstruction of proline metabolic pathway. Enzymes identified are shown in the solid boxes and include: proB (EC: 2.7.2.11), glutamate 5-kinase; GSADH (EC: 1.2.1.41), glutamate-5-semialdehyde dehydrogenase; P5CS (EC: 2.7.2.1, 1.2.1.41), δ-1-pyrroline-5-carboxylate synthetase; P5CDH (EC: 1.5.1.12), 1-pyrroline-5-carboxylate dehydrogenase; P5CR (EC: 1.5.1.2), pyrroline-5-carboxylate reductase; PDH (EC: 1.5.99.8), proline dehydrogenase; OAT (EC: 2.6.1.13), ornithine-oxo-acid transaminase. The digits behind the colon (:) in each rectangle represent the number of assigned transcripts of enzymes. Key enzymes are shown with a superscript symbol (*) next to the box. DHA, dihydroxyacetone; DHAP, dihydroxyacetone phosphate; GLP, glycerol-3-phosphate; Glu, glutamine; GluP, glutamate-phosphate; Orn, ornithine; GSA, glutamate-5-semialdehyde; P5C, δ-1-pyrroline-5-carboxylate; Pro, proline
